# Ccnb1-Cdk1-Itpr1 complex
Organism: Rattus norvegicus
Source: CORUM 5.0

Subunits:
Ccnb1
Cdk1
Itpr1